CBL
Type: protein
Organism: Homo sapiens
Identifier: P22681
Protein name: E3 ubiquitin-protein ligase CBL

Curated causal relations that act on it:
- ABI1 (Abl interactor 1) up-regulates CBL by binding.
  Evidence (PMID 17395426; Homo sapiens): Here we uncover a novel interaction between abi-1 and the cbl ubiquitin ligase and show that abi-1 mediates cbl accumulation to the plasma membrane upon stimulation by egf.
- CRK (Adapter molecule crk) up-regulates CBL by binding.
  Evidence (PMID 8524328; Homo sapiens, T-lymphocyte, leukemia cell): These results indicate that crk binds to c-cbl in a tyrosine phosphorylation-dependent manner.
- ERBB4 (Receptor tyrosine-protein kinase erbB-4) up-regulates CBL by binding.
  Evidence (PMID 18793634; Homo sapiens): Erbb4 might not be able to directly recruit cbl, and therefore downregulation of this receptor is slow.
  Evidence (PMID 16829981; Homo sapiens): Erbb4 might not be able to directly recruit cbl, and therefore downregulation of this receptor is slow.
- LRIG1 (Leucine-rich repeats and immunoglobulin-like domains protein 1) up-regulates CBL by binding.
  Evidence (PMID 15282549; Homo sapiens, skin): We report upregulation of lrig1 transcript and protein upon egf stimulation, and physical association of the encoded protein with the four egfr orthologs of mammals. Upregulation of lrig1 is followed by enhanced ubiquitylation and degradation of egfr. The underlying mechanism involves recruitment of c-cbl, an e3 ubiquitin ligase that simultaneously ubiquitylates egfr and lrig1 and sorts them for degradation.
- SH2B2 (SH2B adapter protein 2) up-regulates CBL by binding.
  Evidence (PMID 11498022; Homo sapiens, ovary): Aps couples c-cbl to theinsulinreceptor, resulting in ubiquitination of theinsulinreceptor. The aps adapter protein couples theinsulinreceptor to the phosphorylation of c-cbl and facilitates ligand-stimulated ubiquitination of theinsulinreceptor.
  Evidence (PMID 10854852; Cricetulus griseus, ovary cell line): APS-mediated recruitment of c-Cbl to the insulin receptor led to rapid ubiquitination of the insulin receptor beta-subunit in CHO. T-APS but not in parental CHO.T cells. These results suggest that the function of APS is to facilitate coupling of the insulin receptor to c-Cbl in order to catalyse the ubiquitination of the receptor and initiation of internalisation or degradation.
- SH3GLB1 (Endophilin-B1) up-regulates CBL by binding.
  Evidence (PMID 11894095; Homo sapiens): Cbl rapidly recruits cin85 (cbl-interacting protein of 85k;ref. 6) and endophilins (regulatory components of clathrin-coated vesicles) to form a complex with activated egf receptors, thus controlling receptor internalization.
- SH3KBP1 (SH3 domain-containing kinase-binding protein 1) up-regulates CBL by binding.
  Evidence (PMID 24167568; Homo sapiens): The cin85 sh3 domains interact with c-cbl, an e3 ubiquitin ligase, via an unconventional pxxxpr ligand sequence, with the highest affinity displayed by the sh3-b domain. Interaction with cin85 recruits c-cbl to the amap1 complex where its ubiquitination activity is necessary for cancer cells to develop an invasive phenotype and to degrade the matrix.
- SORBS1 (Sorbin and SH3 domain-containing protein 1) up-regulates CBL by binding.
  Evidence (PMID 11001060; Homo sapiens, muscle): Cbl is recruited to the insulin receptor by interaction with the adapter protein cap, through one of three adjacent sh3 domains in the carboxy terminus of cap
- VAV1 (Proto-oncogene vav) up-regulates CBL by binding.
  Evidence (PMID 9200440; Homo sapiens, T-lymphocyte): Hese data imply that c-cbl is a molecular adapter that regulates the function of vav
- EGFR (Epidermal growth factor receptor) up-regulates the activity of CBL by phosphorylation at Tyr371 (TQEQYELyCEMGSTF).
  Evidence (PMID 29920512; Homo sapiens): As activated EGFR induces phosphorylation (on tyrosine 371) and activation of Cbl (reaction 19) , which eventually leads to EGFR degradation, EGFR and Cbl are connected via a negative feedback. As activated EGFR induces phosphorylation (on tyrosine 371) and activation of Cbl (reaction 19) [ xref ], which eventually leads to EGFR degradation, EGFR and Cbl are connected via a negative feedback.
- FYN (Tyrosine-protein kinase Fyn) up-regulates the activity of CBL by phosphorylation at Tyr731 (QQIDSCTyEAMYNIQ).
  Evidence (PMID 9890970; Homo sapiens): Fyn associates with cbl and phosphorylates tyrosine 731 in cbl, a binding site for phosphatidylinositol 3-kinasecbl represents a substrate for src-like kinases that are activated in response to the engagement of cell surface receptors, and that src-like kinases are responsible for the phosphorylation of a tyrosine residue in cbl that may regulate activation of phosphatidylinositol 3-kinase
- INSR (Insulin receptor) up-regulates the activity of CBL by phosphorylation at Tyr774 (SENEDDGyDVPKPPV), Tyr371 (TQEQYELyCEMGSTF), Tyr700 (EGEEDTEyMTPSSRP).
  Evidence (PMID 11997497; Mus musculus, NIH-3T3 cell): Insulin receptor phosphorylates Cbl on tyrosines 371, 700, and 774 in the presence of APS. This phosphorylation event is required for the recruitment of Crk to the CAP/Cbl complex and for the subsequent activation of GLUT4 translocation.
- KIT (Mast/stem cell growth factor receptor Kit) up-regulates the activity of CBL by phosphorylation.
  Evidence (PMID 15315962; Homo sapiens): The activated KIT in turn induces phosphorylation and activation of Cbl proteins.
- LTK (Leukocyte tyrosine kinase receptor) up-regulates CBL by phosphorylation.
  Evidence (PMID 9223670; Homo sapiens, neuron): Although c-cbl is found to be phosphorylated by ltk and therefore is a second candidate linking ltk with the pi3-kinase pathway along with irs-1, we found that the p85 subunit of pi3 kinase directly binds to tyrosine 753 of ltk, which is located within a yxxm motif, a consensus binding amino acid sequence for the sh2 domain of p85.
- PRKCQ (Protein kinase C theta type) up-regulates the activity of CBL by phosphorylation.
  Evidence (PMID 26284074; Mus musculus, T-lymphocyte): PKC-θ-mediated phosphorylation of serine and tyrosine residues of c-Cbl prevents its inhibitory effect. Phosphorylation of c-Cbl by PKC-θ inhibits the recruitment of Sh2-containing proteins and subsequent association of cbl E3 ubiquitin ligase with its target proteins
- EGFR (Epidermal growth factor receptor) up-regulates CBL by relocalization.
  Evidence (PMID 11823423; Homo sapiens; Cbl binds directly to Tyr1045 receptors): Consistent with a negative role for c-Cbl, here we report that defective Tyr1045 of EGFR, an inducible c-Cbl docking site, enhances the mitogenic response to EGF
  Evidence (PMID 16829981; Homo sapiens; Cbl binds directly to Tyr1045 receptors): Likewise, cbl is recruited to erbb1 either directly (tyr1045), or indirectly, trough grb2
- GRB2 (Growth factor receptor-bound protein 2) up-regulates CBL by relocalization.
  Evidence (PMID 11823423; Homo sapiens; GRB2 is an adapter protein that provides a critical link between cell surface growth factor receptors and the Ras signaling pathway.): The underlying mechanism seems to involve recruitment of a grb2 c-cbl complex to grb2-specific docking sites of egfr, and concurrent acceleration of receptor ubiquitylation and desensitization.
- Ub:E2 (complex: E2 conjugating enzyme, Ubiquitin) up-regulates the activity of CBL by ubiquitination.
  Evidence (PMID 34199813; Homo sapiens): The ubiquitination process is mediated sequentially by three classes of enzymes consisting of a Ub-activating enzyme E1, a Ub-conjugating enzyme E2, and a Ub ligase E3. Ub is first activated by E1 in an adenosine 5′-triphosphate (ATP)-dependent manner t
- PTPRJ (Receptor-type tyrosine-protein phosphatase eta) down-regulates the activity of CBL (indirect).
  Evidence (PMID 19836242; Homo sapiens): Because c-CBL's activation is achieved via tyrosine phosphorylation, we tested the effect of DEP-1 on modification of a major site of phosphorylation, namely tyro- sine 731. Upon DEP-1 overexpression, c-CBL displayed reduced phosphorylation on this site compared to control cells (Figure 7B). This result offers a mechanism by which DEP-1 affects EGFR trafficking: by dephosphorylating EGFR, and possibly also SRC family kinases involved in phosphoryla- tion of c-CBL [31, 32], DEP-1 reduces activation of c-CBL and its recruitment to the activated EGFR, hence inhibiting subsequent receptor internalization and degradation.
- UBASH3B (Ubiquitin-associated and SH3 domain-containing protein B) down-regulates CBL by binding.
  Evidence (PMID 15159412; Homo sapiens): Sts-1 and sts-2 contain sh3 domains that interacted with cbl, ub-associated domains, which bound directly to mono-ub or to the egfr/ub chimera as well as phosphoglycerate mutase domains that mediated oligomerization of sts-1/2. Ligand-induced recruitment of sts-1/sts-2 into activated egfr complexes led to inhibition of receptor internalization, reduction in the number of egfr-containing endocytic vesicles, and subsequent block of receptor degradation followed by prolonged activation of mitogenic signaling pathways.
- PTPN22 (Tyrosine-protein phosphatase non-receptor type 22) down-regulates CBL by dephosphorylation at Ser798 (SDISNASsSFGWLSL).
  Evidence (PMID 10068674; Homo sapiens, T-lymphocyte): The tyrosine phosphatase lyp1 was found to be constitutively associated with the proto-oncogene c-cbl in thymocytes and t cells. Overexpression of lyp1 reduces cbl tyrosine phosphorylation. It is known that cbl is heavily tyrosine phosphorylated after tcr stimulation and can associate with the syk and zap tyrosine kinases, negatively regulating their activities. Tyrosine phosphatases keep cbl in a basally dephosphorylated state.
- PRKCA (Protein kinase C alpha type) down-regulates the quantity of CBL by phosphorylation at Ser639 (PDVPRLGsTFSLDTS), Ser642 (PRLGSTFsLDTSMSM), Ser619 (RELTNRHsLPFSLPS), Ser623 (NRHSLPFsLPSQMEP).
  Evidence (PMID 11024037; Homo sapiens, T-lymphocyte): However, under normal conditions, PKC activation resulting from CD43 engagement was required to activate the MAPK pathway, suggesting that phosphorylation of Cbl on serine residues by PKC and its association with 14-3-3 molecules may play a role in preventing the Cbl inhibitory effect on the Ras-MAPK pathway.
- PTK6 (Protein-tyrosine kinase 6) down-regulates the activity of CBL by phosphorylation.
  Evidence (PMID 23352614; Homo sapiens): Herein we report that PTK6 phosphorylates and down-regulates E3 ubiquitin ligase c-Cbl.
- HCK (Tyrosine-protein kinase HCK) acts, with unknown effect, on CBL by phosphorylation.
  Evidence (PMID 10092522; Mus musculus): Hck is one member of the Src-family PTKs that is able to phosphorylate Cbl. Upon enzymatic activation of Hck either by pharmacological agents or genetic mutation, Cbl becomes tyrosine phosphorylated.